PGLN: A newly identified amino phosphoglycolipid species in Thermus thermophilus HB8
PGLN: A newly identified amino phosphoglycolipid species in Thermus thermophilus HB8. Naoki Nemoto, et al. Biochem Biophys Rep. 2022 Dec;32:101377. PMC9636437, F3

Possible biosynthetic pathways of PGL and PGLN (Spot-1) molecules in Thermus thermophilus HB8. The details of the pathway without PGLN were drawn in the page version PWBA0004 of the ThermusQ website []. The black arrows are the paths drawn in ThermusQ. The red arrow is the predicted path based on the current study. (For interpretation of the references to color in this figure legend, the reader is referred to the Web version of this article.)
